A KEGG ortholog group

[Pathways]
* Apoptosis (map04210)

This ortholog is DNA fragmentation factor, 40 kD, beta subunit.
KEGG ortholog K02311
Symbol: DFFB, DFF40
EC: 3.-.-.-

[Genes in model organisms]
* Homo sapiens (human): DFFB
* Mus musculus (house mouse): Dffb
* Drosophila melanogaster (fruit fly): Drep4
* Rattus norvegicus (rat): Dffb
* Danio rerio (zebrafish): dffb

[Cross-references]
* GO: 0004537

[References]
* Enari M et al. A caspase-activated DNase that degrades DNA during apoptosis, and its inhibitor ICAD. Nature 391:43-50 (1998) PMID:9422506
